Ortholog: uracil phosphoribosyltransferase
KEGG ortholog K00761
Symbol: upp, UPRT
EC: 2.4.2.9

[Reactions catalysed]
  UMP + Diphosphate <=> Uracil + 5-Phospho-alpha-D-ribose 1-diphosphate (R00966)

[Pathways]
  Pyrimidine metabolism (map00240)
  Metabolic pathways (map01100)
  Nucleotide metabolism (map01232)

[Functional classification]
  Enzymes > 2. Transferases > 2.4  Glycosyltransferases > 2.4.2  Pentosyltransferases > 2.4.2.9  uracil phosphoribosyltransferase

[Genes in model organisms]
  Homo sapiens (human): UPRT
  Saccharomyces cerevisiae (budding yeast): FUR1
  Arabidopsis thaliana (thale cress): UPP
  Escherichia coli K-12 MG1655: upp
  Bacillus subtilis subsp. subtilis 168: upp
  Schizosaccharomyces pombe (fission yeast): SPOM_SPAC1B3.01C, uck2, urg2
  Oryza sativa japonica (Japanese rice): 4338981
  Mycobacterium tuberculosis H37Rv: upp
  Pseudomonas aeruginosa PAO1: upp
  Synechocystis sp. PCC 6803: upp

[Cross-references]
  COG: COG0035
  GO: 0004845

[References]
  Mainguet SE et al. Uracil salvage is necessary for early Arabidopsis development. Plant J 60:280-91 (2009) doi:10.1111/j.1365-313X.2009.03963.x
